Gluconeogenesis in Photobacterium profundum (strain SS9)

Class: Carbohydrate biosynthesis

Member: Fructose-1,6-bisphosphatase class 1, gene fbp (PBPRA0384), UniProt Q6LV59, EC 3.1.3.11
  beta-D-fructose 1,6-bisphosphate + H2O = beta-D-fructose 6-phosphate + phosphate [RHEA:11064]
  Cofactors: Mg(2+)
  Location: Cytoplasm
  Evidence for the pathway: by sequence model
Member: Phosphoenolpyruvate carboxykinase (ATP), gene pckA (PBPRA3485), UniProt Q6LLS2, EC 4.1.1.49
  oxaloacetate + ATP = phosphoenolpyruvate + ADP + CO2 [RHEA:18617]
  Cofactors: Mn(2+)
  Location: Cytoplasm
  Function: Involved in the gluconeogenesis. Catalyzes the conversion of oxaloacetate (OAA) to phosphoenolpyruvate (PEP) through direct phosphoryl transfer between the nucleoside triphosphate and OAA.
  Evidence for the pathway: by sequence model
Member: Glucose-6-phosphate isomerase, gene pgi (PBPRA3328), UniProt Q6LM51, EC 5.3.1.9
  alpha-D-glucose 6-phosphate = beta-D-fructose 6-phosphate [RHEA:11816]
  Location: Cytoplasm
  Function: Catalyzes the reversible isomerization of glucose-6-phosphate to fructose-6-phosphate.
  Evidence for the pathway: by sequence model
